# GP1BA signalling
Organism: Mus musculus
Source: CellChatDB v2

Ligand -> receptor pairs (+ joins subunits):
Gp1ba -> Itgam+Itgb2 (cell-cell contact)

Ligand-side genes: Gp1ba (Platelet glycoprotein Ib alpha chain)
Receptor genes: Itgam (Integrin alpha-M); Itgb2 (Integrin beta-2)